Pathway figure: Upstream Regulator Analysis, based on “omics” integration using the Ingenuity Pathway Analysis software
Paper: Breast cancer in the era of integrating “Omics” approaches. Claudia Rossi, et al. Oncogenesis. 2022 Dec;11(1):17. PMC9010455, F2
Text mining of the figure suggests these Homo sapiens genes: AXL, TAP1, CD44, MMP2, CD81, NPM1, RELA, NDUFV1, EGFR, HNRNPK, CRABP2, ISG15, TAGLN, ESR1, AR, MTOR, STAT3, C2, TP53, ATF2, TNFSF10, JUN, NFKBIA, SMARCA4

Caption: Orange and blue shapes represent predicted activation or inhibition, respectively. The predicted relationship between genes may lead to direct activation (orange solid lines) or direct inhibition (blue solid lines). Red and green color indicate genes, proteins, and metabolites increased and decreased in expression, respectively, while the numbers represent the measurements of their expression. A1 shows the proteins and metabolites of the loaded dataset involved in the activation of the upstream regulator Interferon alpha. A2 shows the mechanistic network, theoretically reconstructed that underlies the activation of the upstream Interferon alpha. B1 shows the proteins and metabolites of the loaded dataset involved in the activation of the upstream regulator Fibroblast growth factor 7 (FGF7). B2 shows the mechanistic network, theoretically reconstructed that underlies the activation of the upstream FGF7. C1 shows the proteins and metabolites of the loaded dataset involved in the activation of the upstream regulator Insulin (INS). C2 shows the mechanistic network, theoretically reconstructed that underlies the activation of the upstream INS. D shows the proteins and metabolites of the loaded dataset involved in the down-regulation of the upstream regulator Histone deacetylase 5 (HDAC5).
